Candidate Mus musculus genes, from OCR of the figure and alias matching: Txnip, Nlrp3, oh

Caption: Scheme summarizing the protective effects of Nrf2 activation on D-gal-induced POF via inhibiting TXNIP/NLRP3 inflammasome activation. Under D-gal condition, Nrf2 downregulation increases the accumulation of ROS, and then increase TXNIP/NLRP3, p16 and FSH and decrease klotho, SOD, E2 and GSH, leading to POF. Furthermore, Daph inhibits the accumulation of ROS and the activation of TXNIP/NLRP3 inflammsome via activating Nrf2, has a protective effect on D-gal-induced premature ovarian failure.
Paper: Nrf2 Signaling Pathway Mediates the Protective Effects of Daphnetin Against D-Galactose Induced-Premature Ovarian Failure. Mengwen Zhang, et al. Front Pharmacol. 2022;13:810524. PMC8832979, F9
Pathway figure: Nrf2 Signaling Pathway Mediates the Protective Effects of Daphnetin Against D-Galactose Induced-Premature Ovarian Failure
